JUND: innate immunity interactions
Curated in InnateDB. Organism: Homo sapiens.

Complex of 10 interactors (physical association). anti tag coimmunoprecipitation, epithelial cell, cervical cancer cell line, PMID 18671972
Complex of 3 interactors (physical association; IL5 dna). electrophoretic mobility supershift assay, T cell, acute lymphoblastic leukemia cell, PMID 12354764
Complex of 5 interactors (physical association). anti tag coimmunoprecipitation, epithelial cell, cervical cancer cell line, PMID 18671972
ELF1 interacts with JUND (physical association). anti bait coimmunoprecipitation, T cell, peripheral blood mononuclear cell, PMID 7648395
HOXC6 interacts with JUND (physical association). anti tag coimmunoprecipitation, pancreatic cancer cell line, PMID 18655788
IL21 interacts with JUND (physical association; IL21 dna). chromatin immunoprecipitation assay, lymphocyte, peripheral blood, PMID 19617351
IL21R interacts with JUND (physical association; IL21R dna). chromatin immunoprecipitation assay, T cell, T-lymphocyte cell line, PMID 19617351
ITGAX interacts with JUND (physical association). electrophoretic mobility supershift assay, monocyte, histiocytic lymphoma cell, PMID 12576324
JUND interacts with MMP9 (physical association; MMP9 dna). chromatin immunoprecipitation assays, epithelial cell, cervical cancer cell line, PMID 18028425
JUND physically interacts with CCND1 (physical interaction; CCND1 dna). chromatin immunoprecipitation assays, epithelial cell, colorectal cancer cell line, PMID 17146436
JUND physically interacts with IL11 (physical interaction). electrophoretic mobility supershift assay, alveolar cell, PMID 9488674
NOS2 physically interacts with JUND (physical interaction; NOS2 dna). electrophoretic mobility supershift assay, epithelial cell, lung cancer cell line, PMID 12788789